Nfatc1 (MGI:MGI:102469)
Organism: Mus musculus
Type: Gene Ontology causal activity model

Annotated activities:
- Nfatc1 has DNA binding [PMID 23980096]
- Nfatc1 has DNA-binding transcription repressor activity, RNA polymerase II-specific; input Tnni2; occurs in slow muscle cell [PMID 18408153]
- Nfatc1 has RNA polymerase II cis-regulatory region sequence-specific DNA binding [PMID 18625840]
- Nfatc1 has chromatin binding; input Myh3; occurs in myoblast [PMID 24301466]
- Nfatc1 acts causally upstream of or within positive regulation of transcription by RNA polymerase II [PMID 17430895]
- Nfatc1 acts causally upstream of or within positive regulation of gene expression (input Siglec15) [PMID 22451653]
- Nfatc1 acts causally upstream of or within positive regulation of transcription by RNA polymerase II (input Oscar) [PMID 17442941]
- Nfatc1 acts causally upstream of or within intracellular signal transduction [PMID 14749367]
- Nfatc1 acts causally upstream of or within positive regulation of transcription by RNA polymerase II (occurs in endothelial cell of lymphatic vessel; input Pdpn) [PMID 19233265]
- Nfatc1 acts causally upstream of or within heart valve morphogenesis [PMID 9515963]
- Nfatc1 acts causally upstream of or within heart trabecula morphogenesis [PMID 9515963]
- Nfatc1 acts causally upstream of or within negative regulation of transcription by RNA polymerase II (occurs in hair follicle; input Cdk4) [PMID 18243104]
- Nfatc1 acts causally upstream of or within pulmonary valve morphogenesis [PMID 9515964]
- Nfatc1 acts causally upstream of or within lymphangiogenesis [PMID 19233265]
- Nfatc1 acts causally upstream of or within branching involved in lymph vessel morphogenesis (occurs in cardiovascular system) [PMID 19233265]
- Nfatc1 acts causally upstream of or within ventricular septum morphogenesis [PMID 9515964]
- Nfatc1 acts causally upstream of or within cell quiescence (occurs in hair follicle; occurs in keratinocyte stem cell) [PMID 18243104]
- Nfatc1 acts causally upstream of or within epithelial to mesenchymal transition (occurs in endocardial cushion) [PMID 15339668]
- Nfatc1 acts causally upstream of or within negative regulation of osteoblast differentiation [PMID 19463978]
- Nfatc1 acts causally upstream of or within positive regulation of DNA-templated transcription [PMID 14749367]
- Nfatc1 acts causally upstream of or within G1/S transition of mitotic cell cycle [PMID 12660151]
- Nfatc1 acts causally upstream of or within heart development (results in development of endocardial cushion) [PMID 15339668]
- Nfatc1 acts causally upstream of or within positive regulation of transcription by RNA polymerase II (occurs in endothelial cell of lymphatic vessel; input Fgfr3) [PMID 19233265]
- Nfatc1 acts causally upstream of or within negative regulation of transcription by RNA polymerase II (occurs in osteoblast; input Bglap) [PMID 19463978]
- Nfatc1 acts causally upstream of or within calcium ion transport [PMID 12660151]
- Nfatc1 acts causally upstream of or within aortic valve morphogenesis [PMID 9515964]
- Nfatc1 acts causally upstream of or within calcineurin-NFAT signaling cascade [PMID 19233265]
- Nfatc1 acts causally upstream of or within positive regulation of transcription by RNA polymerase II (input Utrn) [PMID 12808150]
- Nfatc1 acts causally upstream of or within B-1a B cell differentiation [PMID 14595020]
- Nfatc1 acts causally upstream of or within negative regulation of stem cell proliferation [PMID 18243104]
- Nfatc1 acts causally upstream of or within heart development (results in development of common atrial chamber right part valve) [PMID 15339668]
- Nfatc1 acts causally upstream of or within transition between fast and slow fiber [PMID 18408153]
- Nfatc1 acts causally upstream of or within osteoclast differentiation [PMID 21982707]
- Nfatc1 acts causally upstream of or within regulation of hair cycle [PMID 18243104]
- Nfatc1 has protein binding; input Hdac3; occurs in osteoblast [PMID 19463978]
- Nfatc1 has sequence-specific DNA binding; input Il2 [PMID 7650004]
- Nfatc1 has sequence-specific DNA binding [PMID 15058383]
Other statements:
- Nfatc1 (located in cytoplasm (part of endothelial cell; part of bulbus cordis caudal half endocardial lining)) [PMID 12469121]
- Nfatc1 (located in cytoplasm (part of endothelial cell; part of bulbus cordis rostral half endocardial lining)) [PMID 12469121]
- Nfatc1 (located in cytoplasm (part of endothelial cell; part of common atrial chamber endocardial lining)) [PMID 12469121]
- Nfatc1 (located in cytoplasm (part of endothelial cell; part of outflow tract endocardial tube)) [PMID 12469121]
- Nfatc1 (located in cytoplasm (part of endothelial cell; part of primitive ventricle endocardial lining)) [PMID 12469121]
- Nfatc1 (located in cytoplasm) [PMID 19463978]
- Nfatc1 (located in nucleus (part of atrioventricular canal; part of endocardial cell)) [PMID 9515964]
- Nfatc1 (located in nucleus (part of endocardial cell; part of heart)) [PMID 9515963]
- Nfatc1 (located in nucleus (part of endothelial cell of lymphatic vessel)) [PMID 19233265]
- Nfatc1 (located in nucleus (part of endothelial cell; part of heart)) [PMID 15850572]
- Nfatc1 (located in nucleus (part of hair follicle)) [PMID 18243104]
- Nfatc1 (located in nucleus (part of lower leg muscle)) [PMID 18978355]
- Nfatc1 (located in nucleus (part of osteoblast)) [PMID 19463978]
- Nfatc1 (located in nucleus (part of outflow tract endocardial tube)) [PMID 9515964]
- Nfatc1 (located in nucleus (part of primitive ventricle endocardial tube)) [PMID 9515964]
- Nfatc1 (located in nucleus) [PMID 21464233]
- Nfatc1 (part of transcription regulator complex (part of T cell)) [PMID 19561615]